MNXR199850: reaction in the MetaNetX namespace

Reaction: leporin C (MNXM1559754) + H2O (WATER) = pre-leporin C (MNXM1559755)
Mass and charge balanced.

The same reaction in each source database:
- MetaCyc RXN-23166: pre-leporin C => leporin C + H2O
